MNXR195970: R06732

Reaction: 1-methylpyrrolinium = hygrine
Not balanced or not checked.
Compounds:
- 1-methylpyrrolinium (MNXM1615; chebi:27435), C5H10N, charge 1, SMILES C[N+]1=CCCC1
- hygrine (MNXM737553; chebi:46750), C8H15NO, charge 0, SMILES CC(=O)C[C@H]1CCCN1C

The same reaction in each source database:
- ModelSEED rxn04563 (R06732): 1-Methylpyrrolinium = Hygrine
